Pathway figure: Schematic drawing illustrating the action mechanisms underlying the effects of baicalin on cytoskeleton rearrangement induced by PVL in BMECs
Paper: Baicalin Attenuates Panton–Valentine Leukocidin (PVL)-Induced Cytoskeleton Rearrangement via Regulating the RhoA/ROCK/LIMK and PI3K/AKT/GSK-3β Pathways in Bovine Mammary Epithelial Cells. Jiangliu Yang, et al. Int J Mol Sci. 2023 Oct;24(19):14520. PMC10572466, F6
Possible Homo sapiens genes, matched automatically to the figure's text: ROCK2, LIMK2, LIMK1, RHOA

Caption: The schematic drawing illustrating the action mechanisms underlying the effects of baicalin on cytoskeleton rearrangement induced by PVL in BMECs. Baicalin inhibited cofilin phosphorylation and tau hyperphosphorylation by modulating the RhoA/ROCK/LIMK and PI3K/AKT/GSK-3β signaling pathways, reversing the destroying dynamic balance of actin and microtubule and recovering cellular structure. The purple arrows represent increased (upwards) or decreased (downwards) protein expression level in signaling pathway.
